Regulated entity: MGMT
Type: protein
Organism: Homo sapiens
Identifier: P16455
Protein name: Methylated-DNA--protein-cysteine methyltransferase

Curated causal relations that act on it:
1. CHAF1A (Chromatin assembly factor 1 subunit A) represses the expression of MGMT by transcriptional regulation (indirect).
  Evidence (PMID 15657354; Homo sapiens, HeLa cell): Chromatin immunoprecipitation analysis of methyl-CpG binding domain containing proteins detected a greater amount of MeCP2, MBD1, and CAF-1 bound to the MGMT promoter in MGMT-silenced cells. Our findings implicate specific MBD proteins in methylation-mediated transcriptional silencing of MGMT.
2. CHAF1B (Chromatin assembly factor 1 subunit B) represses the expression of MGMT by transcriptional regulation (indirect).
  Evidence (PMID 15657354; Homo sapiens, HeLa cell): Chromatin immunoprecipitation analysis of methyl-CpG binding domain containing proteins detected a greater amount of MeCP2, MBD1, and CAF-1 bound to the MGMT promoter in MGMT-silenced cells. Our findings implicate specific MBD proteins in methylation-mediated transcriptional silencing of MGMT.
3. IFNB1 (Interferon beta) represses the expression of MGMT by transcriptional regulation (indirect).
  Evidence (PMID 17564708; Homo sapiens, glioma cell line): we observed that IFN-beta sensitized TMZ-resistant glioma cells with the unmethylated MGMT promoter and that the mechanism of action was possibly due to attenuation of MGMT expression via induction of TP53. In this context, IFN-beta inactivates MGMT via p53 gene induction and enhances the therapeutic efficacy to TMZ.
4. MBD1 (Methyl-CpG-binding domain protein 1) represses the expression of MGMT by transcriptional regulation (indirect).
  Evidence (PMID 15657354; Homo sapiens, HeLa cell): Chromatin immunoprecipitation analysis of methyl-CpG binding domain containing proteins detected a greater amount of MeCP2, MBD1, and CAF-1 bound to the MGMT promoter in MGMT-silenced cells. Our findings implicate specific MBD proteins in methylation-mediated transcriptional silencing of MGMT.
5. MECP2 (Methyl-CpG-binding protein 2) represses the expression of MGMT by transcriptional regulation (indirect).
  Evidence (PMID 15657354; Homo sapiens, HeLa cell): Chromatin immunoprecipitation analysis of methyl-CpG binding domain containing proteins detected a greater amount of MeCP2, MBD1, and CAF-1 bound to the MGMT promoter in MGMT-silenced cells. Our findings implicate specific MBD proteins in methylation-mediated transcriptional silencing of MGMT.
6. TP53 (Cellular tumor antigen p53) represses the expression of MGMT by transcriptional regulation (indirect).
  Evidence (PMID 17564708; Homo sapiens, glioma cell line): we observed that IFN-beta sensitized TMZ-resistant glioma cells with the unmethylated MGMT promoter and that the mechanism of action was possibly due to attenuation of MGMT expression via induction of TP53. In this context, IFN-beta inactivates MGMT via p53 gene induction and enhances the therapeutic efficacy to TMZ.